MNXR192871: reaction in the MetaNetX namespace

Reaction: tetradecanoyl-CoA (MNXM1104283) + L-asparaginyl-[ClbN polyketide synthase] (MNXM1134006) = myristoyl-D-asparaginyl-[ClbN polyketide synthase] (MNXM1134028) + H(+) (MNXM1) + CoA (MNXM727276)
Mass and charge balanced.

The same reaction in each source database:
- MetaCyc RXN-21109: myristoyl-CoA + L-asparaginyl-[ClbN polyketide synthase] => myristoyl-D-asparaginyl-[ClbN polyketide synthase] + coenzyme A + H+
